Organism: Homo sapiens

Regulation collected from pathway and interaction resources:
CAV3+DAG1+DMD+DTNA+DTNB+LAMA2+NOS1+SGCA+SGCB+SGCD+SGCG+SNTA1+SNTB1+SNTB2+SNTG1+SNTG2 complex activates [this complex] [SIGNOR; PMID 22626542]

Intercellular roles and location: cell surface, ion channel, plasma membrane, receptor, transmembrane, transporter

Target: GABRA6+GABRB1+GABRG2
Identifier: complex of P18505_P18507_Q16445